Reaction: alpha,alpha-trehalose (MNXM1364185) + 2 octadecanoate (MNXM236) + tri-methyl-lignoceric-acid-TB (MNXM7838) = Tri-acyl trehalose (MNXM9169) + 3 H2O (WATER)
Not balanced or not checked.

The same reaction in each source database:
- ModelSEED: 3 H+ + TRHL + 2 ocdca + tri-methyl-lignoceric-acid-TB = 3 H2O + tri-acyl trehalose

Names: tri-acyl-trehalose-sulfonation; TRIATS

Source identifiers: ModelSEED rxn13559
MetaNetX MNXR137600
